Cholesterol (part 1 of 5)
Mus musculus, Comparative Toxicogenomics Database, MeSH D002784

Cholesterol results in increased expression of protein:
- Agt, Ccl2, Il6, Ncf1, Nfkb1, Rac1, Rela, Tnf, Vcam1 (PMID 19028402)
- Cat, Gclc, Mt2, Rptor (PMID 29486218)
- Stat1 (PMID 17507688)

Cholesterol results in increased expression of mRNA:
- Agtr1a, Ccl2, Il6, Ncf1, Rac1, Tnf, Vcam1 (PMID 19028402)
- Abcg5, Abcg8 (PMID 15683829)
- Scd1 (PMID 19260826)
- Tgfb1 (PMID 19110552)

Cholesterol results in decreased activity of protein:
- Cyp1a1, Cyp2a4, Cyp2b10, CYP2C9, Cyp2e1, CYP3A4 (PMID 18420780)
- Pon1 (PMID 16115471)

Cholesterol analog affects the localization of protein:
- Casp1, Cybb, Nlrp3, Pycard (PMID 28633109)

Cholesterol results in increased phosphorylation of protein:
- Mtor, Rps6kb1 (PMID 29486218)
- H2ax (PMID 33239236)
- Nfkbib (PMID 19028402)

Cholesterol results in increased cleavage of protein:
- Casp1, Parp1 (PMID 33239236)

Cholesterol results in decreased expression of protein:
- Apoa1 (PMID 16115471)

Cholesterol affects the localization of protein:
- Apoe (PMID 21169230)

Cholesterol analog results in increased activity of protein:
- Casp1 (PMID 28633109)

Cholesterol results in increased activity of protein:
- Casp3 (PMID 21872649)

Cholesterol analog results in increased expression of protein:
- Il1b (PMID 28633109)

Cholesterol affects the expression of:
- Nectin2 (PMID 28062492)

Cholesterol results in decreased expression of mRNA:
- Ppara (PMID 25689681)

Interactions in context:
- ABCA1 protein affects the export of Cholesterol (PMID 14993927)
- ABCA1 protein results in increased export of Cholesterol (PMID 20655299, 22022523)
- [Capsaicin results in increased expression of ABCA1 protein] which results in decreased uptake of Cholesterol (PMID 21908651)
- [Capsaicin results in increased expression of ABCA1 protein] which results in increased secretion of Cholesterol (PMID 21908651)
- [Cholesterol co-treated with Dietary Fats] results in increased expression of ABCA1 mRNA (PMID 15694933)
- [Cholesterol deficiency co-treated with Dietary Fats] results in decreased expression of ABCA1 mRNA (PMID 18356535)
- [[Niacin binds to and results in increased activity of HCAR2 protein] which results in decreased expression of ABCA1 protein] which results in decreased export of Cholesterol (PMID 20655299)
- [[Plant Preparations co-treated with Cholesterol, Dietary] results in increased expression of ABCA1 mRNA] which results in increased secretion of Cholesterol (PMID 23900008)
- ABCB11 protein results in increased secretion of Cholesterol (PMID 14570929)
- ABCB4 protein affects the export of Cholesterol (PMID 15019087)
- HCAR2 protein inhibits the reaction [[Niacin results in increased expression of ABCG1 protein] which results in increased export of Cholesterol] (PMID 21317532)
- [Niacin results in increased expression of ABCG1 protein] which results in increased export of Cholesterol (PMID 21317532)
- ABCG5 protein results in increased secretion of Cholesterol (PMID 15611112)
- Cholates promotes the reaction [ABCG5 protein results in increased secretion of Cholesterol] (PMID 15611112)
- [Cholesterol deficiency co-treated with Dietary Fats] results in decreased expression of ABCG5 mRNA (PMID 18356535)
- Diosgenin promotes the reaction [ABCG5 protein results in increased secretion of Cholesterol] (PMID 15611112)
- ABCG8 protein results in increased secretion of Cholesterol (PMID 15611112)
- Cholates promotes the reaction [ABCG8 protein results in increased secretion of Cholesterol] (PMID 15611112)
- [Cholesterol deficiency co-treated with Dietary Fats] results in decreased expression of ABCG8 mRNA (PMID 18356535)
- Diosgenin promotes the reaction [ABCG8 protein results in increased secretion of Cholesterol] (PMID 15611112)
- [lard co-treated with Cholesterol co-treated with Sucrose co-treated with Atrazine] results in increased expression of ACACA mRNA (PMID 24440342)
- [lard co-treated with Cholesterol co-treated with Sucrose co-treated with Ethinyl Estradiol] results in increased expression of ACACA mRNA (PMID 24440342)
- Atrazine promotes the reaction [[lard co-treated with Cholesterol co-treated with Sucrose] results in increased expression of ACADM mRNA] (PMID 24440342)
- [lard co-treated with Cholesterol co-treated with Sucrose] results in increased expression of ACADM mRNA (PMID 24440342)
- Clioquinol inhibits the reaction [[Copper co-treated with Cholesterol] results in increased activity of ACHE protein] (PMID 25856695)
- [Copper co-treated with Cholesterol] results in increased activity of ACHE protein (PMID 25856695)
- [lard co-treated with Cholesterol co-treated with Sucrose co-treated with Atrazine] results in increased expression of ACLY mRNA (PMID 24440342)
- [lard co-treated with Cholesterol co-treated with Sucrose co-treated with Ethinyl Estradiol] results in increased expression of ACLY mRNA (PMID 24440342)
- Atrazine promotes the reaction [[lard co-treated with Cholesterol co-treated with Sucrose] results in increased expression of ACOX1 mRNA] (PMID 24440342)
- cypermethrin promotes the reaction [[lard co-treated with Cholesterol co-treated with Sucrose] results in increased expression of ACOX1 mRNA] (PMID 24440342)
- Ethinyl Estradiol promotes the reaction [[lard co-treated with Cholesterol co-treated with Sucrose] results in increased expression of ACOX1 mRNA] (PMID 24440342)
- [lard co-treated with Cholesterol co-treated with Sucrose] results in increased expression of ACOX1 mRNA (PMID 24440342)
- Acetylcysteine inhibits the reaction [[bisphenol A co-treated with Dietary Fats co-treated with Cholesterol co-treated with Cholic Acid] results in increased expression of ACTA2 protein] (PMID 35622622)
- [bisphenol A co-treated with Dietary Fats co-treated with Cholesterol co-treated with Cholic Acid] results in increased expression of ACTA2 protein (PMID 35622622)
- Cholesterol inhibits the reaction [Irbesartan results in increased expression of AGT protein] (PMID 19028402)
- Cholesterol inhibits the reaction [Irbesartan results in increased expression of AGTR1 mRNA] (PMID 19028402)
- Cholesterol inhibits the reaction [Irbesartan results in increased expression of AKT1 protein] (PMID 19028402)
- [Cholesterol co-treated with 1,2-dioleoyloxy-3-(trimethylammonium)propane] results in increased expression of ANXA2 mRNA (PMID 22129739)
- 27-hydroxycholesterol promotes the reaction [[Bucladesine co-treated with APOA1 protein] results in increased secretion of Cholesterol] (PMID 20083572)
- 27-hydroxycholesterol promotes the reaction [STAR protein promotes the reaction [[Bucladesine co-treated with APOA1 protein] results in increased secretion of Cholesterol]] (PMID 20083572)
- 2-chloro-5-nitrobenzanilide inhibits the reaction [Niacin promotes the reaction [APOA1 protein results in increased export of Cholesterol]] (PMID 19797938)
- APOA1 affects the transport of Cholesterol (PMID 21088444)
- APOA1 protein results in increased export of Cholesterol (PMID 19797938, 25204422)
- Aspirin promotes the reaction [APOA1 affects the transport of Cholesterol] (PMID 21088444)
- [Bucladesine co-treated with APOA1 protein] results in increased secretion of Cholesterol (PMID 20083572)
- [Glutathione co-treated with Quercetin] promotes the reaction [APOA1 protein results in increased export of Cholesterol] (PMID 25204422)
- Niacin promotes the reaction [APOA1 protein results in increased export of Cholesterol] (PMID 19797938)
- PPARA affects the reaction [Aspirin promotes the reaction [APOA1 affects the transport of Cholesterol]] (PMID 21088444)
- PPARG protein promotes the reaction [Niacin promotes the reaction [APOA1 protein results in increased export of Cholesterol]] (PMID 19797938)
- Probucol inhibits the reaction [[Bucladesine co-treated with APOA1 protein] results in increased secretion of Cholesterol] (PMID 20083572)
- Probucol inhibits the reaction [STAR protein promotes the reaction [[Bucladesine co-treated with APOA1 protein] results in increased secretion of Cholesterol]] (PMID 20083572)
- Quercetin promotes the reaction [APOA1 protein results in increased export of Cholesterol] (PMID 25204422)
- STAR protein promotes the reaction [[Bucladesine co-treated with APOA1 protein] results in increased secretion of Cholesterol] (PMID 20083572)
- [T0901317 co-treated with APOA1 protein] results in increased secretion of Cholesterol (PMID 20083572)
- T0901317 promotes the reaction [[Bucladesine co-treated with APOA1 protein] results in increased secretion of Cholesterol] (PMID 20083572)
- 24-diamino-5-phenylthiazole inhibits the reaction [T0901317 promotes the reaction [[APOE gene mutant form results in increased susceptibility to Dietary Fats] which results in increased abundance of Cholesterol]] (PMID 32853627)
- [[Air Pollutants results in increased abundance of Particulate Matter] promotes the reaction [APOE protein affects the susceptibility to Dietary Fats]] which affects the abundance of Cholesterol (PMID 34673409)
- [APOE affects the susceptibility to Dietary Fats] which affects the abundance of Cholesterol (PMID 21908651)
- APOE gene mutant form promotes the reaction [Dietary Fats results in increased abundance of Cholesterol] (PMID 11397713)
- APOE gene mutant form results in increased abundance of Cholesterol (PMID 24933211, 25037058)
- APOE inhibits the reaction [Cholesterol, Dietary results in increased abundance of Cholesterol] (PMID 12472773)
- APOE protein affects the susceptibility to Cholesterol (PMID 16179587)
- APOE protein results in increased export of Cholesterol (PMID 22022523)
- Capsaicin inhibits the reaction [[APOE affects the susceptibility to Dietary Fats] which affects the abundance of Cholesterol] (PMID 21908651)
- CAV1 protein affects the reaction [Cholesterol affects the localization of APOE protein] (PMID 21169230)
- Enalapril inhibits the reaction [APOE gene mutant form results in increased abundance of Cholesterol] (PMID 25037058)
- methyl-beta-cyclodextrin inhibits the reaction [Cholesterol affects the localization of APOE protein] (PMID 21169230)
- N-butyloxycarbonyl-methionyl-aspartyl-glycyl-cysteinyl-glutamyl-leucine inhibits the reaction [[[Air Pollutants results in increased abundance of Particulate Matter] promotes the reaction [APOE protein affects the susceptibility to Dietary Fats]] which affects the abundance of Cholesterol] (PMID 34673409)
- notoginsenoside R1 inhibits the reaction [APOE gene mutant form results in increased abundance of Cholesterol] (PMID 24933211)
- paricalcitol inhibits the reaction [APOE gene mutant form results in increased abundance of Cholesterol] (PMID 25037058)
- T0901317 promotes the reaction [[APOE gene mutant form results in increased susceptibility to Dietary Fats] which results in increased abundance of Cholesterol] (PMID 32853627)
- [Cholesterol co-treated with 1,2-dioleoyloxy-3-(trimethylammonium)propane] results in increased expression of APOL7C mRNA (PMID 22129739)
- [Copper co-treated with Cholesterol] results in increased expression of APP mRNA (PMID 17134702)
- [2,4-Dichlorophenoxyacetic Acid co-treated with Glyphosate co-treated with lard co-treated with Cholesterol co-treated with Glucose co-treated with Sucrose co-treated with Fructose] results in decreased expression of AR protein (PMID 37615203)
- Cholesterol inhibits the reaction [Cadmium Chloride results in increased expression of BAX protein] (PMID 29486218)
- Cholesterol inhibits the reaction [Cadmium Chloride results in decreased expression of BCL2 protein] (PMID 29486218)
- Amitriptyline inhibits the reaction [Cholesterol analog affects the localization of CASP1 protein] (PMID 28633109)
- Amitriptyline inhibits the reaction [Cholesterol analog results in increased activity of CASP1 protein] (PMID 28633109)
- bisphenol A promotes the reaction [Cholesterol results in increased cleavage of CASP1 protein] (PMID 33239236)
- methyl-beta-cyclodextrin inhibits the reaction [Cholesterol analog results in increased activity of CASP1 protein] (PMID 28633109)
- NBN protein inhibits the reaction [bisphenol A promotes the reaction [Cholesterol results in increased cleavage of CASP1 protein]] (PMID 33239236)
- SMPD1 protein affects the reaction [Cholesterol analog affects the localization of CASP1 protein] (PMID 28633109)
- SMPD1 protein affects the reaction [Cholesterol analog results in increased activity of CASP1 protein] (PMID 28633109)
- tempol inhibits the reaction [Cholesterol analog results in increased activity of CASP1 protein] (PMID 28633109)
- Verapamil inhibits the reaction [Cholesterol analog results in increased activity of CASP1 protein] (PMID 28633109)
- Acetylcysteine inhibits the reaction [[bisphenol A co-treated with Dietary Fats co-treated with Cholesterol co-treated with Cholic Acid] results in increased cleavage of CASP3 protein] (PMID 35622622)
- [bisphenol A co-treated with Dietary Fats co-treated with Cholesterol co-treated with Cholic Acid] results in increased cleavage of CASP3 protein (PMID 35622622)
- Cholesterol inhibits the reaction [Cadmium Chloride results in increased expression of CASP3 protein modified form] (PMID 29486218)
- [Copper co-treated with Cholesterol] results in increased activity of CASP3 protein (PMID 17134702)
- methyl-beta-cyclodextrin inhibits the reaction [Cholesterol results in increased activity of CASP3 protein] (PMID 21872649)
- [Cholesterol co-treated with 1,2-dioleoyloxy-3-(trimethylammonium)propane] results in increased expression of CCL2 mRNA (PMID 22129739)
- Cholesterol inhibits the reaction [Irbesartan results in increased expression of CCL2 mRNA] (PMID 19028402)
- Cholesterol inhibits the reaction [Irbesartan results in increased expression of CCL2 protein] (PMID 19028402)
- [Dietary Fats co-treated with bisphenol A co-treated with Cholesterol] results in increased secretion of CCL2 protein (PMID 33239236)
- [Cholesterol co-treated with 1,2-dioleoyloxy-3-(trimethylammonium)propane] results in increased expression of CCL7 mRNA (PMID 22129739)
- Acetylcysteine inhibits the reaction [[bisphenol A co-treated with Dietary Fats co-treated with Cholesterol co-treated with Cholic Acid] results in increased expression of CD36 protein] (PMID 35622622)
- [bisphenol A co-treated with Dietary Fats co-treated with Cholesterol co-treated with Cholic Acid] results in increased expression of CD36 protein (PMID 35622622)
- [Dietary Fats co-treated with Cholesterol] results in increased expression of CD36 mRNA (PMID 18302760)
- Losartan promotes the reaction [[Dietary Fats co-treated with Cholesterol] results in increased expression of CD36 mRNA] (PMID 18302760)
- Rosiglitazone inhibits the reaction [[Dietary Fats co-treated with Cholesterol] results in increased expression of CD36 mRNA] (PMID 18302760)
- [Cholesterol co-treated with 1,2-dioleoyloxy-3-(trimethylammonium)propane] results in increased expression of CDK5R2 mRNA (PMID 22129739)
- [Cholesterol co-treated with 1,2-dioleoyloxy-3-(trimethylammonium)propane] results in increased expression of CDKN1A mRNA (PMID 22129739)
- [Cholesterol co-treated with 1,2-dioleoyloxy-3-(trimethylammonium)propane] results in increased expression of CHIL3 mRNA (PMID 22129739)
- Atrazine promotes the reaction [[lard co-treated with Cholesterol co-treated with Sucrose] results in increased expression of CPT1A mRNA] (PMID 24440342)
- cypermethrin promotes the reaction [[lard co-treated with Cholesterol co-treated with Sucrose] results in increased expression of CPT1A mRNA] (PMID 24440342)
- Ethinyl Estradiol promotes the reaction [[lard co-treated with Cholesterol co-treated with Sucrose] results in increased expression of CPT1A mRNA] (PMID 24440342)
- [lard co-treated with Cholesterol co-treated with Sucrose] results in increased expression of CPT1A mRNA (PMID 24440342)
- [Cholesterol co-treated with 1,2-dioleoyloxy-3-(trimethylammonium)propane] results in increased expression of CRYBB3 mRNA (PMID 22129739)
- [lard co-treated with Cholesterol co-treated with Sucrose] results in increased expression of CS mRNA (PMID 24440342)
- [Cholesterol co-treated with 1,2-dioleoyloxy-3-(trimethylammonium)propane] results in increased expression of CXCL9 mRNA (PMID 22129739)
- CYP17A1 protein affects the chemical synthesis of Cholesterol (PMID 15761033)
- [Cholesterol deficiency co-treated with Dietary Fats] results in decreased expression of CYP27A1 mRNA (PMID 18356535)
- Acetylcysteine inhibits the reaction [[bisphenol A co-treated with Dietary Fats co-treated with Cholesterol co-treated with Cholic Acid] results in increased expression of DDIT3 protein] (PMID 35622622)
- [bisphenol A co-treated with Dietary Fats co-treated with Cholesterol co-treated with Cholic Acid] results in increased expression of DDIT3 protein (PMID 35622622)
- [lard co-treated with Cholesterol co-treated with Sucrose co-treated with cypermethrin] results in increased expression of DGAT1 mRNA (PMID 24440342)
- [lard co-treated with Cholesterol co-treated with Sucrose co-treated with Ethinyl Estradiol] results in increased expression of DGAT1 mRNA (PMID 24440342)
- Atrazine promotes the reaction [[lard co-treated with Cholesterol co-treated with Sucrose] results in increased expression of DGAT2 mRNA] (PMID 24440342)
- Ethinyl Estradiol promotes the reaction [[lard co-treated with Cholesterol co-treated with Sucrose] results in increased expression of DGAT2 mRNA] (PMID 24440342)
- [lard co-treated with Cholesterol co-treated with Sucrose] results in increased expression of DGAT2 mRNA (PMID 24440342)
- DHCR24 protein affects the abundance of Cholesterol (PMID 19260826)
- [Cholesterol co-treated with 1,2-dioleoyloxy-3-(trimethylammonium)propane] results in increased expression of EGFR mRNA (PMID 22129739)
- EIF2S1 protein modified form results in decreased abundance of Cholesterol (PMID 16330322)
- [Cholesterol co-treated with 1,2-dioleoyloxy-3-(trimethylammonium)propane] results in increased expression of EIF4A1 mRNA (PMID 22129739)
- [Cholesterol co-treated with 1,2-dioleoyloxy-3-(trimethylammonium)propane] results in increased expression of ESM1 mRNA (PMID 22129739)
- [Cholesterol co-treated with 1,2-dioleoyloxy-3-(trimethylammonium)propane] results in increased expression of FAS mRNA (PMID 22129739)
- FGFR4 protein affects the metabolism of Cholesterol (PMID 11956156)
- [Cholesterol co-treated with 1,2-dioleoyloxy-3-(trimethylammonium)propane] results in increased expression of GADD45G mRNA (PMID 22129739)
- [Cholesterol co-treated with 1,2-dioleoyloxy-3-(trimethylammonium)propane] results in increased expression of GBP2 mRNA (PMID 22129739)
- [Cholesterol co-treated with 1,2-dioleoyloxy-3-(trimethylammonium)propane] results in increased expression of GBP4 mRNA (PMID 22129739)
- [Cholesterol co-treated with 1,2-dioleoyloxy-3-(trimethylammonium)propane] results in increased expression of GBP9 mRNA (PMID 22129739)
- GJB1 protein results in decreased abundance of Cholesterol (PMID 27859493)
- [lard co-treated with Cholesterol co-treated with Sucrose co-treated with Atrazine] results in increased expression of GPAM mRNA (PMID 24440342)
- [lard co-treated with Cholesterol co-treated with Sucrose co-treated with Ethinyl Estradiol] results in increased expression of GPAM mRNA (PMID 24440342)
- [Cholesterol co-treated with 1,2-dioleoyloxy-3-(trimethylammonium)propane] results in increased expression of GTF3C6 mRNA (PMID 22129739)
- [Cholesterol co-treated with 1,2-dioleoyloxy-3-(trimethylammonium)propane] results in increased expression of GZMA mRNA (PMID 22129739)
- [Cholesterol co-treated with 1,2-dioleoyloxy-3-(trimethylammonium)propane] results in increased expression of GZMB mRNA (PMID 22129739)
- bisphenol A promotes the reaction [Cholesterol results in increased phosphorylation of H2AX protein] (PMID 33239236)
- Resveratrol inhibits the reaction [bisphenol A promotes the reaction [Cholesterol results in increased phosphorylation of H2AX protein]] (PMID 33239236)
- [Cholesterol co-treated with 1,2-dioleoyloxy-3-(trimethylammonium)propane] results in increased expression of H2-M10.2 mRNA (PMID 22129739)
- [Cholesterol co-treated with 1,2-dioleoyloxy-3-(trimethylammonium)propane] results in increased expression of H2-T24 mRNA (PMID 22129739)
- [Cholesterol co-treated with 1,2-dioleoyloxy-3-(trimethylammonium)propane] results in increased expression of HACL1 mRNA (PMID 22129739)
- [Cholesterol co-treated with 1,2-dioleoyloxy-3-(trimethylammonium)propane] results in increased expression of IFI27L2B mRNA (PMID 22129739)
- [Cholesterol co-treated with 1,2-dioleoyloxy-3-(trimethylammonium)propane] results in increased expression of IFI44 mRNA (PMID 22129739)
- [Cholesterol co-treated with 1,2-dioleoyloxy-3-(trimethylammonium)propane] results in increased expression of IFIT3 mRNA (PMID 22129739)
- [Cholesterol co-treated with 1,2-dioleoyloxy-3-(trimethylammonium)propane] results in increased expression of IGFBP1 mRNA (PMID 22129739)
- [Dietary Fats co-treated with bisphenol A co-treated with Cholesterol] results in decreased secretion of IL10 protein (PMID 33239236)
- [Cholesterol co-treated with 1,2-dioleoyloxy-3-(trimethylammonium)propane] results in increased expression of IL18BP mRNA (PMID 22129739)
- Amitriptyline inhibits the reaction [Cholesterol analog results in increased expression of IL1B protein] (PMID 28633109)
- bisphenol A promotes the reaction [[Cholesterol co-treated with Lipopolysaccharides] results in increased secretion of IL1B protein] (PMID 33239236)
- [Cholesterol co-treated with Lipopolysaccharides] results in increased secretion of IL1B protein (PMID 33239236)
- Cholesterol promotes the reaction [Lipopolysaccharides results in increased secretion of IL1B protein] (PMID 22869926)
- [Dietary Fats co-treated with bisphenol A co-treated with Cholesterol] results in increased secretion of IL1B protein (PMID 33239236)
- NBN protein inhibits the reaction [bisphenol A promotes the reaction [Cholesterol results in increased secretion of IL1B protein]] (PMID 33239236)
- Quercetin inhibits the reaction [Cholesterol promotes the reaction [Lipopolysaccharides results in increased secretion of IL1B protein]] (PMID 22869926)
- Resveratrol inhibits the reaction [bisphenol A promotes the reaction [Cholesterol results in increased secretion of IL1B protein]] (PMID 33239236)
- SMPD1 protein affects the reaction [Cholesterol analog results in increased expression of IL1B protein] (PMID 28633109)
- Cholesterol inhibits the reaction [Irbesartan results in increased expression of IL6 mRNA] (PMID 19028402)
- Cholesterol inhibits the reaction [Irbesartan results in increased expression of IL6 protein] (PMID 19028402)
- [Dietary Fats co-treated with bisphenol A co-treated with Cholesterol] results in increased secretion of IL6 protein (PMID 33239236)
- [1-Methyl-3-isobutylxanthine co-treated with butylbenzyl phthalate co-treated with INS protein] results in increased abundance of Cholesterol analog (PMID 26820058)
- [Cholesterol co-treated with 1,2-dioleoyloxy-3-(trimethylammonium)propane] results in increased expression of IRF7 mRNA (PMID 22129739)
- [Cholesterol co-treated with 1,2-dioleoyloxy-3-(trimethylammonium)propane] results in increased expression of ISG15 mRNA (PMID 22129739)
- [Cholesterol co-treated with 1,2-dioleoyloxy-3-(trimethylammonium)propane] results in increased expression of LCN2 mRNA (PMID 22129739)
- argatroban inhibits the reaction [[LDLR gene mutant form results in increased susceptibility to Dietary Fats] which results in increased abundance of Cholesterol] (PMID 22841818)
- Chloroquine affects the reaction [SORT1 protein affects the reaction [LDLR protein affects the abundance of Cholesterol]] (PMID 30950489)
- (+)-JQ1 compound inhibits the reaction [LDLR gene mutant form results in increased susceptibility to Cholesterol] (PMID 25263595)
- LDLR gene mutant form results in increased susceptibility to Cholesterol (PMID 25263595)
- [LDLR gene mutant form results in increased susceptibility to Dietary Fats] which results in increased abundance of Cholesterol (PMID 22841818)
- LDLR protein affects the abundance of Cholesterol (PMID 30950489)
- SORT1 protein affects the reaction [LDLR protein affects the abundance of Cholesterol] (PMID 30950489)
